Automatic matches of the figure's words to Homo sapiens gene names (unchecked): RAD51, TPP1, TF, ATF1, CCR4, HBA2

Caption: The main detoxification mechanism for caffeine is extrusion by efflux pumps Hba2 and Caf5, which basal expression levels are dependent on the transcription factor (TF) Pap1. Pap1 is not activated by caffeine, but it shuttles under basal conditions between the nucleus (in pale grey, dotted line) and the cytosol, and regulates the basal expression of about 50 genes . Caffeine interferes with cellular activities and induces a number of toxic effects (in grey ovals): cell wall damage, protein traffic and general fitness impairment, cell cycle arrest and DNA damage. Most of the genes we have isolated in our screen code for proteins which can combat each one of those deleterious effects of caffeine, and have been grouped accordingly. The Sty1 pathway is activated in response to caffeine through an unknown mechanism. Activated Sty1 is then essential to activate changes in gene expression through the transcription factor Atf1, and these changes may modulate the cellular adaptation to caffeine. Chromatin remodelers and regulation of mRNA homeostasis may help regulate gene induction in response to caffeine as well. Lastly, proteins such as Moe1 may be essential to wild-type tolerance to caffeine due to its role in the regulation of Atf1 protein basal levels.
Paper: Genome-Wide Screen of Genes Required for Caffeine Tolerance in Fission Yeast. Isabel A. Calvo, et al. PLoS One. 2009;4(8):e6619. PMC2720375, F7
Pathway figure: Genome-Wide Screen of Genes Required for Caffeine Tolerance in Fission Yeast
